iCstr1054FB23 (BioModels MODEL2304270001): Cysteine and methionine metabolism
Organism: Corynebacterium striatum
29 reactions and 22 genes.

1. Aspartate kinase, EC 2.7.2.4
   L-Aspartate + ATP <=> 4-Phospho-L-aspartate + ADP  (default)
   Genes: I6I11_10170

2. Aspartate-semialdehyde dehydrogenase, EC 1.2.1.11
   L-Aspartate 4-semialdehyde + NADP+ + Phosphate <=> 4-Phospho-L-aspartate + H+ + NADPH  (default)
   Genes: I6I11_10175

3. Homoserine dehydrogenase (NADPH), EC 1.1.1.3
   L-Homoserine + NADP+ <=> L-Aspartate 4-semialdehyde + H+ + NADPH  (default)
   Genes: I6I11_01310

4. Homoserine O trans acetylase, EC 2.3.1.31
   Acetyl-CoA + L-Homoserine => O Acetyl L homoserine + CoA  (default)
   Genes: I6I11_12060

5. O acetylhomoserine  thiol  lyase, EC 2.5.1.49
   O Acetyl L homoserine + Hydrogen sulfide => Acetate + L-Homocysteine  (default)
   Genes: I6I11_12065

6. Adenosylhomocysteinase, EC 3.3.1.1
   S-Adenosyl-L-homocysteine + H2O <=> Adenosine + L-Homocysteine  (default)

7. Homocysteine S-methyltransferase, EC 2.1.1.10
   S-Adenosyl-L-methionine + L-Homocysteine => S-Adenosyl-L-homocysteine + H+ + L-Methionine  (default)
   Genes: I6I11_12570 or I6I11_04710

8. S-adenosylhomocysteine nucleosidase, EC 3.2.2.9
   S-Adenosyl-L-homocysteine + H2O => Adenine + S-Ribosyl-L-homocysteine  (default)
   Genes: I6I11_07405

9. S-ribosylhomocysteine cleavage enzyme, EC 4.4.1.21
   S-Ribosyl-L-homocysteine => 4,5-dihydroxy-2,3-pentanedione + L-Homocysteine  (default)
   Genes: I6I11_10630

10. Methionine synthase, EC 2.1.1.13
   5-Methyltetrahydrofolate + L-Homocysteine => L-Methionine + 5,6,7,8-Tetrahydrofolate  (default)
   Genes: I6I11_09295

11. Methionine adenosyltransferase, EC 2.5.1.6
   ATP + H2O + L-Methionine => S-Adenosyl-L-methionine + Phosphate + Diphosphate  (default)
   Genes: I6I11_02115

12. Adenosylmethionine decarboxylase, EC 4.1.1.50
   S-Adenosyl-L-methionine + H+ => S-Adenosylmethioninamine + CO2  (default)

13. Spermidine synthase, EC 2.5.1.16
   S-Adenosylmethioninamine + Putrescine => 5-Methylthioadenosine + H+ + Spermidine  (default)
   Genes: I6I11_09905

14. Methylthioadenosine nucleosidase, EC 3.2.2.16, 3.2.2.9
   5-Methylthioadenosine + H2O => 5-Methylthio-D-ribose + Adenine  (default)
   Genes: I6I11_07405

15. 5-methylthioribose kinase, EC 2.7.1.100
   5-Methylthio-D-ribose + ATP => 5-Methylthio-5-deoxy-D-ribose 1-phosphate + ADP + H+  (default)

16. 5-methylthioribose-1-phosphate isomerase, EC 5.3.1.23
   5-Methylthio-5-deoxy-D-ribose 1-phosphate <=> 5-Methylthio-5-deoxy-D-ribulose 1-phosphate  (default)

17. 5 methyltetrahydropteroyltriglutamate homocysteine S methyltransferase, EC 2.1.1.14
   L-Homocysteine + 5 Methyltetrahydropteroyltri L glutamate C25H36N8O12 => Tetrahydropteroyltri L glutamate C24H34N8O12 + L-Methionine  (default)
   Genes: I6I11_09295

18. O succinylhomoserine lyase  H2S, EC 2.5.1.-, 2.5.1.48
   Hydrogen sulfide + O-Succinyl-L-homoserine <=> L-Homocysteine + Succinate  (default)

19. L-methionine-S-oxide reductase, EC 1.8.4.13, 1.8.4.14
   L Methionine S oxide + Reduced thioredoxin => H2O + L-Methionine + Oxidized thioredoxin  (default)
   Genes: I6I11_08240 or I6I11_08370 or I6I11_09110 or (I6I11_08240 and I6I11_08370) or (I6I11_08240 and I6I11_09110)

20. L methionine S oxide reductase  trdrd, EC 1.8.4.13, 1.8.4.14
   L Methionine S oxide + Reduced thioredoxin => H2O + L-Methionine + Oxidized thioredoxin  (default)

21. Phosphoglycerate dehydrogenase, EC 1.1.1.95
   3-Phospho-D-glycerate + NAD+ => 3-Phosphohydroxypyruvate + H+ + NADH  (default)
   Genes: I6I11_01845

22. Phosphoserine transaminase, EC 2.6.1.52
   3-Phosphohydroxypyruvate + L-Glutamate => 2-Oxoglutarate + O-Phospho-L-serine  (default)
   Genes: I6I11_13410

23. Cysteine transaminase, EC 2.6.1.1, 2.6.1.3
   2-Oxoglutarate + L-Cysteine => L-Glutamate + Mercaptopyruvate  (default)
   Genes: I6I11_12780

24. 2-keto-4-methylthiobutyrate transamination, EC 2.6.1.5, 2.6.1.57
   2-keto-4-methylthiobutyrate + L-Glutamate => 2-Oxoglutarate + L-Methionine  (default)

25. Serine O-acetyltransferase, EC 2.3.1.30
   Acetyl-CoA + L-Serine <=> O-Acetyl-L-serine + CoA  (default)
   Genes: I6I11_06540

26. Cysteine synthase, EC 2.5.1.47, 2.5.1.65
   O-Acetyl-L-serine + Hydrogen sulfide => Acetate + L-Cysteine  (default)
   Genes: I6I11_06535

27. O-succinylhomoserine lyase (L-cysteine), EC 2.5.1.48
   L-Cysteine + O-Succinyl-L-homoserine => L-Cystathionine + H+ + Succinate  (default)
   Genes: I6I11_06075

28. Cystathionine b-lyase, EC 4.4.1.8
   L-Cystathionine + H2O => L-Homocysteine + Ammonium + Pyruvate  (default)
   Genes: I6I11_05560

29. O succinylhomoserine lyase  elimination   reversible, EC 2.5.1.48, 4.2.99.9
   H2O + O-Succinyl-L-homoserine => 2-Oxobutanoate + H+ + Ammonium + Succinate  (default)
   Genes: I6I11_06075

Genes: I6I11_07405, I6I11_12065, I6I11_10175, I6I11_10170, I6I11_06535, I6I11_12780, I6I11_05560, I6I11_12570, I6I11_04710, I6I11_01310, I6I11_12060, I6I11_02115, I6I11_09295, I6I11_08240, I6I11_08370, I6I11_09110, I6I11_01845, I6I11_13410, I6I11_10630, I6I11_06540, I6I11_06075, I6I11_09905